MNXR147326: UTP:alpha-D-xylose-1-phosphate uridylyltransferase

Reaction: UTP (MNXM1101474) + H(+) (MNXM1) + alpha-D-xylose 1-phosphate (MNXM4458) = diphosphate (MNXM11) + UDP-alpha-D-xylose (MNXM1363954)
Mass and charge balanced.
EC numbers: 2.7.7.11 (UTP--xylose-1-phosphate uridylyltransferase); 2.7.7.64 (UTP-monosaccharide-1-phosphate uridylyltransferase)

The same reaction in each source database:
- KEGG R01471 (UTP:alpha-D-xylose-1-phosphate uridylyltransferase): UTP + alpha-D-Xylose 1-phosphate <=> Diphosphate + UDP-D-xylose
- MetaCyc 2.7.7.11-RXN: H+ + alpha-D-xylose 1-phosphate + UTP <=> UDP-alpha-D-xylose + diphosphate
- Rhea 18389: alpha-D-xylose 1-phosphate + UTP + H(+) = UDP-alpha-D-xylose + diphosphate
- SABIO-RK 8533: UTP + alpha-D-Xylose 1-phosphate = Diphosphate + UDP-D-xylose
- ModelSEED rxn01074 (UTP:alpha-D-xylose-1-phosphate uridylyltransferase; R01471; UDP-xylose pyrophosphorylase; UTP-xylose-1-phosphate uridylyltransferase; uridine diphosphoxylose pyrophosphorylase; uridylyltransferase, xylose 1-phosphate; xylose 1-phosphate uridylyltransferase; xylose-1-phosphate uridylyltransferase): UTP + alpha-D-Xylose 1-phosphate = PPi + UDP-xylose
